sintGEM: Autophagy - other
Organism: Sungouiella intermedia
8 reactions and 2 genes.

- 1-phosphatidyl-1D-myo-inositol (1-16:0, 2-16:1) + ATP => H+ + ADP + 1-phosphatidyl-1D-myo-inositol 3-phosphate (1-16:0, 2-16:1) in the vacuolar membrane. phosphatidylinositol 3-kinase (1-16:0, 2-16:1), vacuolar membrane (EC 2.7.1.137, 2.7.11.1), encoded by YBR097W [Seq_3305] and YLR240W [Seq_48]. PMID 22345606.
- ATP + 1-phosphatidyl-1D-myo-inositol (1-16:1, 2-16:1) => H+ + ADP + 1-phosphatidyl-1D-myo-inositol 3-phosphate (1-16:1, 2-16:1) in the vacuolar membrane. phosphatidylinositol 3-kinase (1-16:1, 2-16:1), vacuolar membrane (EC 2.7.1.137, 2.7.11.1), encoded by YBR097W [Seq_3305] and YLR240W [Seq_48]. PMID 22345606.
- ATP + 1-phosphatidyl-1D-myo-inositol (1-18:0, 2-16:1) => H+ + ADP + 1-phosphatidyl-1D-myo-inositol 3-phosphate (1-18:0, 2-16:1) in the vacuolar membrane. phosphatidylinositol 3-kinase (1-18:0, 2-16:1), vacuolar membrane (EC 2.7.1.137, 2.7.11.1), encoded by YBR097W [Seq_3305] and YLR240W [Seq_48]. PMID 22345606.
- ATP + 1-phosphatidyl-1D-myo-inositol (1-18:1, 2-16:1) => H+ + ADP + 1-phosphatidyl-1D-myo-inositol 3-phosphate (1-18:1, 2-16:1) in the vacuolar membrane. phosphatidylinositol 3-kinase (1-18:1, 2-16:1), vacuolar membrane (EC 2.7.1.137, 2.7.11.1), encoded by YBR097W [Seq_3305] and YLR240W [Seq_48]. PMID 22345606.
- ATP + 1-phosphatidyl-1D-myo-inositol (1-16:0, 2-18:1) => H+ + ADP + 1-phosphatidyl-1D-myo-inositol 3-phosphate (1-16:0, 2-18:1) in the vacuolar membrane. phosphatidylinositol 3-kinase (1-16:0, 2-18:1), vacuolar membrane (EC 2.7.1.137, 2.7.11.1), encoded by YBR097W [Seq_3305] and YLR240W [Seq_48]. PMID 22345606.
- ATP + 1-phosphatidyl-1D-myo-inositol (1-16:1, 2-18:1) => H+ + ADP + 1-phosphatidyl-1D-myo-inositol 3-phosphate (1-16:1, 2-18:1) in the vacuolar membrane. phosphatidylinositol 3-kinase (1-16:1, 2-18:1), vacuolar membrane (EC 2.7.1.137, 2.7.11.1), encoded by YBR097W [Seq_3305] and YLR240W [Seq_48]. PMID 22345606.
- ATP + 1-phosphatidyl-1D-myo-inositol (1-18:0, 2-18:1) => H+ + ADP + 1-phosphatidyl-1D-myo-inositol 3-phosphate (1-18:0, 2-18:1) in the vacuolar membrane. phosphatidylinositol 3-kinase (1-18:0, 2-18:1), vacuolar membrane (EC 2.7.1.137, 2.7.11.1), encoded by YBR097W [Seq_3305] and YLR240W [Seq_48]. PMID 22345606.
- ATP + 1-phosphatidyl-1D-myo-inositol (1-18:1, 2-18:1) => H+ + ADP + 1-phosphatidyl-1D-myo-inositol 3-phosphate (1-18:1, 2-18:1) in the vacuolar membrane. phosphatidylinositol 3-kinase (1-18:1, 2-18:1), vacuolar membrane (EC 2.7.1.137, 2.7.11.1), encoded by YBR097W [Seq_3305] and YLR240W [Seq_48]. PMID 22345606.